Organism: Drechslerella dactyloides (Nematode-trapping fungus) (Arthrobotrys dactyloides)

Member: 3-ketoacyl-CoA thiolase Dda_1334, gene Dda_1334, UniProt A0AAD6NLP7, EC 2.3.1.16
  an acyl-CoA + acetyl-CoA = a 3-oxoacyl-CoA + CoA [RHEA:21564]
  Cofactors: K(+)
  Function: Responsible for the thiolytic cleavage of straight chain 3-keto fatty acyl-CoAs (3-oxoacyl-CoAs) (By similarity). Involved in trapping nematodes (PubMed:39597578).
  Evidence for the pathway: by similarity
Member: 3-ketoacyl-CoA thiolase Dda_7173, gene Dda_7173, UniProt A0AAD6ITA8, EC 2.3.1.16
  an acyl-CoA + acetyl-CoA = a 3-oxoacyl-CoA + CoA [RHEA:21564]
  Cofactors: K(+)
  Function: Responsible for the thiolytic cleavage of straight chain 3-keto fatty acyl-CoAs (3-oxoacyl-CoAs) (By similarity). Involved in trapping nematodes (PubMed:39597578).
  Evidence for the pathway: by similarity

Pathway: fatty acid metabolism (lipid metabolism) in Drechslerella dactyloides (Nematode-trapping fungus) (Arthrobotrys dactyloides).
